Molybdopterin biosynthesis in Yersinia pseudotuberculosis serotype I (strain IP32953)

Class: Cofactor biosynthesis

Member: Cyclic pyranopterin monophosphate synthase, gene moaC (YPTB1191), UniProt Q66D58, EC 4.6.1.17
  (8S)-3',8-cyclo-7,8-dihydroguanosine 5'-triphosphate = cyclic pyranopterin phosphate + diphosphate [RHEA:49580]
  Function: Catalyzes the conversion of (8S)-3',8-cyclo-7,8-dihydroguanosine 5'-triphosphate to cyclic pyranopterin monophosphate (cPMP).
  Evidence for the pathway: by sequence model
